Pathway figure: TRP and its key catabolites (TRYCATs) produced via three biochemical pathways: the kynurenine pathway, tryptamine pathway, and serotonin pathway
Paper: Tryptophan Catabolism and Response to Therapy in Locally Advanced Rectal Cancer (LARC) Patients. Sara Crotti, et al. Front Oncol. 2020;10:583228. PMC7593679, Figure 1
Text mining of the figure suggests these Homo sapiens genes: TPH1, IDO1, IDO2, TDO2, KMO

Caption: TRP and its key catabolites (TRYCATs) produced via three biochemical pathways: the kynurenine pathway, tryptamine pathway, and serotonin pathway. Enzymes involved: AADC, aromatic L-amino acid decarboxylase; AD, aldehyde dehydrogenase; 3-HAAO, 3-hydroxyanthranilate 3,4-dioxygenase; IDO1, indoleamine-2,3-dioxygenases 1; IDO2, indoleamine-2,3-dioxygenases 2; KAT, L-kynurenine aminotransferase; KMO, kynurenine monooxygenase; MAO-A, monoamine oxidase A; TDO, tryptophan-2,3-dioxygenase; TPH1, tryptophan hydroxylase 1.
